Tetrahydrofolate interconversion in Synechococcus elongatus (strain ATCC 33912 / PCC 7942 / FACHB-805) (Anacystis nidulans R2)

Class: One-carbon metabolism

Member: Bifunctional protein FolD, gene folD (Synpcc7942_0777), UniProt Q31Q60, EC 1.5.1.5, 3.5.4.9
  (6R)-5,10-methylene-5,6,7,8-tetrahydrofolate + NADP(+) = (6R)-5,10-methenyltetrahydrofolate + NADPH [RHEA:22812]
  (6R)-5,10-methenyltetrahydrofolate + H2O = (6R)-10-formyltetrahydrofolate + H(+) [RHEA:23700]
  Evidence for the pathway: by sequence model
Member: Serine hydroxymethyltransferase, gene glyA (Synpcc7942_0282), UniProt Q31RK5, EC 2.1.2.1
  (6R)-5,10-methylene-5,6,7,8-tetrahydrofolate + glycine + H2O = (6S)-5,6,7,8-tetrahydrofolate + L-serine [RHEA:15481]
  Cofactors: pyridoxal 5'-phosphate
  Location: Cytoplasm
  Evidence for the pathway: by sequence model
